Serine/threonine-protein kinase PAK 3 (gene PAK3, UniProt O75914, HMDBP01400); also called Beta-PAK, Oligophrenin-3, PAK-3, p21-activated kinase 3

Organism: Homo sapiens
EC: 2.7.11.1
General function: Involved in protein kinase activity
Specific function: Key regulator of synapse formation and plasticity in the hippocampus
Domains: Pkinase (PF00069), PBD (PF00786)

Associated metabolites:
Guanosine triphosphate; Magnesium

Gene Ontology:
Function: protein serine/threonine kinase activity; protein kinase activity; transferase activity; binding; catalytic activity; transferase activity, transferring phosphorus-containing groups; kinase activity; nucleoside binding; purine nucleoside binding; adenyl nucleotide binding; adenyl ribonucleotide binding; atp binding
Process: protein amino acid phosphorylation; metabolic process; cellular metabolic process; phosphorylation; phosphorus metabolic process; phosphate metabolic process

References:
PMID 14702039, PMID 19608861, PMID 15772651, PMID 17344846, PMID 9731525, PMID 12777533, PMID 10946356, PMID 12884430